1,2-diamino-4-nitrobenzene
Rattus norvegicus, Comparative Toxicogenomics Database, MeSH C012277

1,2-diamino-4-nitrobenzene results in increased expression of mRNA:
- Abcb1b, Akr7a3, Aldh1a1, ALDH1A4, Atp6v1d, Bax, Ccng1, Cd276, Cyp4f5, Ddah1, Epcam, Ephx1, Fas, Fhit, Gstm1, Il2ra, Mgmt, Nupr1, Rhobtb2, Serpina7, Sugct, Sult2a1, Zmat3 (PMID 17070881)

1,2-diamino-4-nitrobenzene results in decreased expression of mRNA:
- Acmsd, Acsl3, Aen, Apoa2, Apoa4, Apoc3, Btg2, C7, Cblc, Cdkn1a, Cpq, Cryab, Cyp2c13, Gria3, Hsd17b6, Or2at1, Pbsn, Phlda3, Slc16a10, Spink1 (PMID 17070881)

1,2-diamino-4-nitrobenzene affects the expression of mRNA:
- Sulf2 (PMID 17070881)
